Relations of Homo sapiens HNRNPA1 in Comparative Toxicogenomics Database, through Pathway Commons
This database curates links between chemicals and genes. Its gene-to-gene pairs are inferred by rule, often only because both genes are linked to the same chemical, so the cited papers may not show a direct effect.

HNRNPA1 changes the state of CDK2 [PMID 34822839]; CDK6 [PMID 34822839].
HNRNPA1 controls expression of CCND1 [PMID 34822839]; CCNE1 [PMID 34822839]; SREBF1 [PMID 23106379].
HNRNPA1 has its expression controlled by NAT10 [PMID 35877022]; PARG [PMID 25628927]; TP53 [PMID 15016801].
HNRNPA1 has its state changed by OGA.
HNRNPA1 is affected by (-)-epigallocatechin 3-gallate [PMID 31195006]; 14-Deoxy-11,12-didehydroandrographolide [PMID 22101062]; 3',5'-cyclic UMP; 5-fluorouracil [PMID 16101138]; Arsenic [PMID 25304211]; Arsenic Trioxide [PMID 20458559, 25258189]; Bisphenol B [PMID 34186270]; CD437 [PMID 12958071]; Cuprizon [PMID 34122009]; Delta(9)-tetrahydrocannabinol [PMID 29691375]; FR900359 [PMID 37730182]; Lactic Acid [PMID 30851411]; N-benzyloxycarbonyl-L-leucyl-L-leucyl-L-leucinal [PMID 23106379, 34822839]; Resveratrol [PMID 23557933]; Yessotoxin [PMID 30679557]; acrolein [PMID 32699268]; alpha-pinene [PMID 32699268]; amiodarone [PMID 21163907]; aristolochic acid A [PMID 33212167]; benzo[a]pyrene [PMID 20064835, 25628927]; benzo[a]pyrene diol epoxide I [PMID 26238291]; beryllium sulfate [PMID 16314022]; bisphenol A [PMID 26063408, 28505145, 29275510, 31601247]; butanal [PMID 26079696]; cadmium sulfate [PMID 30051583].
HNRNPA1 is affected by caffeine [PMID 31195006, 35688186]; calcitriol [PMID 21592394]; cannabidiol [PMID 34122009]; carvedilol [PMID 24334028]; cisplatin [PMID 16803524]; coumarin [PMID 35688186]; curcumin [PMID 17999991]; dicrotophos [PMID 28302478]; doxorubicin [PMID 29385562, 29803840]; enzyme inhibitor [PMID 23301498]; irinotecan [PMID 18927307]; ivermectin [PMID 32959892]; lasalocid [PMID 37788135]; lead(0) [PMID 28903495]; methylmercury chloride [PMID 28001369]; nickel sulfate [PMID 18651567]; ozone [PMID 32699268]; paracetamol [PMID 21420995, 29067470, 33387578]; quercetin [PMID 19207037]; ribonucleotide; sunitinib [PMID 31533062]; testosterone [PMID 21592394]; tetracaine [PMID 34822839]; thapsigargin [PMID 23106379]; torkinib [PMID 30679557].
HNRNPA1 is affected by trichostatin A [PMID 24935251]; troglitazone [PMID 19140230, 28973697]; tunicamycin [PMID 23106379]; valproic acid [PMID 15799026, 21427059, 23179753, 27188386]; volatile organic compound [PMID 32699268]; zinc sulfate [PMID 25162517].
HNRNPA1 is in a complex with ARRB1; SREBF1.